Organism: Homo sapiens
Modification: ubiquitination

Substrates and sites (the sources may list a subunit or partner of the modifying enzyme):
1. MAVS: Lys362 [SIGNOR; PMID 20483786]; Lys461 [SIGNOR; PMID 20483786]
2. STING1: Lys150 [SIGNOR; PMID 19285439]

Enzyme: RNF5
Protein name: E3 ubiquitin-protein ligase RNF5